Phenobarbital (part 4 of 7)
Mus musculus, Comparative Toxicogenomics Database, MeSH D010634

- NR1I3 protein affects the reaction [Phenobarbital results in increased expression of DNAJB1 mRNA] (PMID 19482888)
- NR1I3 protein affects the reaction [Phenobarbital results in decreased expression of DNASE1L3 mRNA] (PMID 19482888)
- NR1I3 protein affects the reaction [Phenobarbital results in increased expression of DNTT mRNA] (PMID 19482888)
- [Diethylnitrosamine co-treated with Phenobarbital] results in decreased expression of DPT mRNA (PMID 24535843)
- NR1I3 protein affects the reaction [Phenobarbital results in decreased expression of DPY19L1 mRNA] (PMID 19482888)
- NR1I3 protein affects the reaction [Phenobarbital results in decreased expression of DPY19L3 mRNA] (PMID 19482888)
- NR1I3 protein affects the reaction [Phenobarbital results in decreased expression of DPYD mRNA] (PMID 19482888)
- NR1I3 protein affects the reaction [Phenobarbital results in increased expression of DST mRNA] (PMID 19482888)
- NR1I3 protein affects the reaction [Phenobarbital results in increased expression of DUOXA1 mRNA] (PMID 19482888)
- NR1I3 protein affects the reaction [Phenobarbital results in increased expression of DUSP14 mRNA] (PMID 19482888)
- NR1I3 protein affects the reaction [Phenobarbital results in increased expression of DUSP3 mRNA] (PMID 19482888)
- NR1I3 protein promotes the reaction [Phenobarbital results in increased expression of DUSP6 mRNA] (PMID 19850644)
- NR1I3 protein affects the reaction [Phenobarbital results in increased expression of DYNLL1 mRNA] (PMID 19482888)
- [Diethylnitrosamine co-treated with Phenobarbital] results in increased expression of DYRK3 mRNA (PMID 24535843)
- NR1I3 protein affects the reaction [Phenobarbital results in increased expression of DYRK3 mRNA] (PMID 19482888)
- NR1I3 protein affects the reaction [Phenobarbital results in increased expression of E2F3 mRNA] (PMID 19482888)
- [Diethylnitrosamine co-treated with Phenobarbital] results in decreased expression of ECM1 mRNA (PMID 24535843)
- NR1I3 protein affects the reaction [Phenobarbital results in decreased expression of ECM1 mRNA] (PMID 19482888)
- [Diethylnitrosamine co-treated with Phenobarbital] results in increased expression of ECT2 mRNA (PMID 24535843)
- NR1I3 protein affects the reaction [Phenobarbital results in increased expression of ECT2 mRNA] (PMID 19482888)
- NR1I3 protein affects the reaction [Phenobarbital results in increased expression of EEIG1 mRNA] (PMID 19482888)
- NR1I3 protein affects the reaction [Phenobarbital results in increased expression of EEPD1 mRNA] (PMID 19482888)
- [Diethylnitrosamine co-treated with Phenobarbital] results in decreased expression of EFEMP1 mRNA (PMID 24535843)
- NR1I3 protein affects the reaction [Phenobarbital results in decreased expression of EFEMP1 mRNA] (PMID 19482888)
- Phenobarbital inhibits the reaction [EGF protein binds to EGFR protein] (PMID 6309801)
- NR1I3 protein affects the reaction [Phenobarbital results in decreased expression of EGFR mRNA] (PMID 19482888)
- NR1I3 protein affects the reaction [Phenobarbital results in increased expression of EGLN3 mRNA] (PMID 19482888)
- NR1I3 protein affects the reaction [Phenobarbital results in decreased expression of EHD3 mRNA] (PMID 19482888)
- NR1I3 protein affects the reaction [Phenobarbital results in increased expression of EIF4E3 mRNA] (PMID 19482888)
- NR1I3 protein affects the reaction [Phenobarbital results in decreased expression of ELOVL3 mRNA] (PMID 19482888)
- [Diethylnitrosamine co-treated with Phenobarbital] results in increased expression of EMCN mRNA (PMID 24535843)
- NR1I3 protein affects the reaction [Phenobarbital results in increased expression of EMP2 mRNA] (PMID 19482888)
- [Diethylnitrosamine co-treated with Phenobarbital] results in increased expression of ENDOD1 mRNA (PMID 24535843)
- NR1I3 protein affects the reaction [Phenobarbital results in increased expression of ENDOD1 mRNA] (PMID 19482888)
- NR1I3 protein affects the reaction [Phenobarbital results in decreased expression of ENG mRNA] (PMID 19482888)
- NR1I3 protein affects the reaction [Phenobarbital results in increased expression of ENOPH1 mRNA] (PMID 19482888)
- NR1I3 protein affects the reaction [Phenobarbital results in increased expression of ENTPD2 mRNA] (PMID 19482888)
- NR1I3 protein promotes the reaction [Phenobarbital results in increased expression of ENTPD5 mRNA] (PMID 19850644)
- NR1I3 protein affects the reaction [Phenobarbital results in increased expression of EPHX1 mRNA] (PMID 19482888)
- NR1I3 protein promotes the reaction [Phenobarbital results in increased expression of EPHX1 mRNA] (PMID 19850644)
- NR1I3 protein affects the reaction [Phenobarbital results in increased expression of ERMP1 mRNA] (PMID 19482888)
- NR1I3 protein affects the reaction [Phenobarbital results in decreased expression of ERP27 mRNA] (PMID 19482888)
- NR1I3 protein affects the reaction [Phenobarbital results in decreased expression of ERRFI1 mRNA] (PMID 19482888)
- NR1I3 protein affects the reaction [Phenobarbital results in increased expression of ESAM mRNA] (PMID 19482888)
- [Diethylnitrosamine co-treated with Phenobarbital] results in increased expression of ESCO2 mRNA (PMID 24535843)
- [Methionine co-treated with Choline co-treated with Folic Acid co-treated with Betaine co-treated with Vitamin B 12 co-treated with Zinc co-treated with Phenobarbital] results in increased expression of ESCO2 mRNA (PMID 33549593)
- NR1I3 protein affects the reaction [Phenobarbital results in increased expression of ESCO2 mRNA] (PMID 19482888)
- NR1I3 protein affects the reaction [Phenobarbital results in increased expression of ESM1 mRNA] (PMID 19482888)
- NR1I3 protein affects the reaction [Phenobarbital results in decreased expression of ETNPPL mRNA] (PMID 19482888)
- NR1I3 protein affects the reaction [Phenobarbital results in increased expression of ETS2 mRNA] (PMID 19482888)
- NR1I3 protein affects the reaction [Phenobarbital results in increased expression of F2R mRNA] (PMID 19482888)
- NR1I3 protein affects the reaction [Phenobarbital results in decreased expression of F8 mRNA] (PMID 19482888)
- NR1I3 protein affects the reaction [Phenobarbital results in increased expression of FABP4 mRNA] (PMID 19482888)
- NR1I3 protein affects the reaction [Phenobarbital results in decreased expression of FAHD1 mRNA] (PMID 19482888)
- NR1I3 protein affects the reaction [Phenobarbital results in increased expression of FAM107B mRNA] (PMID 19482888)
- NR1I3 protein affects the reaction [Phenobarbital results in increased expression of FAM118A mRNA] (PMID 19482888)
- NR1I3 protein affects the reaction [Phenobarbital results in increased expression of FAM120B mRNA] (PMID 19482888)
- NR1I3 protein affects the reaction [Phenobarbital results in decreased expression of FAM167B mRNA] (PMID 19482888)
- [Diethylnitrosamine co-treated with Phenobarbital] results in increased expression of FAM171A1 mRNA (PMID 24535843)
- NR1I3 protein affects the reaction [Phenobarbital results in increased expression of FAM171A1 mRNA] (PMID 19482888)
- [Diethylnitrosamine co-treated with Phenobarbital] results in increased expression of FAM25C mRNA (PMID 24535843)
- [Diethylnitrosamine co-treated with Phenobarbital] results in decreased expression of FAM47E mRNA (PMID 24535843)
- NR1I3 protein affects the reaction [Phenobarbital results in increased expression of FAM72A mRNA] (PMID 19482888)
- NR1I3 protein affects the reaction [Phenobarbital results in increased expression of FAM89A mRNA] (PMID 19482888)
- NR1I3 protein affects the reaction [Phenobarbital results in decreased expression of FARP1 mRNA] (PMID 19482888)
- NR1I3 protein affects the reaction [Phenobarbital results in increased expression of FAT1 mRNA] (PMID 19482888)
- NR1I3 protein affects the reaction [Phenobarbital results in increased expression of FBLN1 mRNA] (PMID 19482888)
- NR1I3 protein affects the reaction [Phenobarbital results in decreased expression of FBXO31 mRNA] (PMID 19482888)
- NR1I3 protein affects the reaction [Phenobarbital results in increased expression of FBXW9 mRNA] (PMID 19482888)
- NR1I3 protein affects the reaction [Phenobarbital results in decreased expression of FCGR3 mRNA] (PMID 19482888)
- NR1I3 protein affects the reaction [Phenobarbital results in decreased expression of FCNA mRNA] (PMID 19482888)
- NR1I3 protein affects the reaction [Phenobarbital results in increased expression of FDFT1 mRNA] (PMID 19482888)
- [Diethylnitrosamine co-treated with Phenobarbital] results in increased expression of FDPS mRNA (PMID 24535843)
- NR1I3 protein affects the reaction [Phenobarbital results in increased expression of FEZ2 mRNA] (PMID 19482888)
- NR1I3 protein affects the reaction [Phenobarbital results in increased expression of FGD1 mRNA] (PMID 19482888)
- [Diethylnitrosamine co-treated with Phenobarbital] results in increased expression of FGF21 mRNA (PMID 24535843)
- NR1I3 protein affects the reaction [Phenobarbital affects the expression of FGF21 mRNA] (PMID 19482888)
- NR1I3 protein affects the reaction [Phenobarbital results in increased expression of FGF21 mRNA] (PMID 19482888)
- [Diethylnitrosamine co-treated with Phenobarbital] results in increased expression of FGFR2 mRNA (PMID 24535843)
- NR1I3 protein affects the reaction [Phenobarbital results in increased expression of FGFRL1 mRNA] (PMID 19482888)
- NR1I3 protein affects the reaction [Phenobarbital results in increased expression of FHAD1 mRNA] (PMID 19482888)
- NR1I3 protein affects the reaction [Phenobarbital results in increased expression of FIGNL1 mRNA] (PMID 19482888)
- NR1I3 protein affects the reaction [Phenobarbital results in increased expression of FKBP11 mRNA] (PMID 19482888)
- NR1I3 protein affects the reaction [Phenobarbital results in decreased expression of FKBP14 mRNA] (PMID 19482888)
- NR1I3 protein affects the reaction [Phenobarbital results in increased expression of FKBP1A mRNA] (PMID 19482888)
- NR1I3 protein affects the reaction [Phenobarbital results in increased expression of FLACC1 mRNA] (PMID 19482888)
- NR1I3 protein affects the reaction [Phenobarbital results in decreased expression of FLT4 mRNA] (PMID 19482888)
- NR1I3 protein affects the reaction [Phenobarbital results in decreased expression of FMN1 mRNA] (PMID 19482888)
- NR1I3 protein affects the reaction [Phenobarbital results in increased expression of FMNL2 mRNA] (PMID 19482888)
- NR1I3 protein affects the reaction [Phenobarbital results in increased expression of FMO1 mRNA] (PMID 19482888)
- NR1I3 protein affects the reaction [Phenobarbital results in increased expression of FMO2 mRNA] (PMID 19482888)
- NR1I3 protein affects the reaction [Phenobarbital results in increased expression of FMO4 mRNA] (PMID 19482888)
- [Diethylnitrosamine co-treated with Phenobarbital] results in increased expression of FOLH1 mRNA (PMID 24535843)
- NR1I3 protein promotes the reaction [Phenobarbital results in decreased expression of FOXA3 mRNA] (PMID 19850644)
- [Diethylnitrosamine co-treated with Phenobarbital] results in increased expression of FOXM1 mRNA (PMID 13679865)
- FOXM1 protein affects the susceptibility to [Diethylnitrosamine co-treated with Phenobarbital] (PMID 15082532)
- [Pregnenolone Carbonitrile co-treated with Phenobarbital] results in increased expression of FOXM1 mRNA (PMID 33398415)
- NR1I3 protein affects the reaction [Phenobarbital results in decreased expression of FOXQ1 mRNA] (PMID 19482888)
- [Diethylnitrosamine co-treated with Phenobarbital] results in increased expression of FRK mRNA (PMID 24535843)
- NR1I3 protein affects the reaction [Phenobarbital results in increased expression of FRK mRNA] (PMID 19482888)
- NR1I3 protein affects the reaction [Phenobarbital results in increased expression of FRMD4A mRNA] (PMID 19482888)
- NR1I3 protein affects the reaction [Phenobarbital results in increased expression of FST mRNA] (PMID 19482888)
- NR1I3 protein promotes the reaction [Phenobarbital results in increased expression of FST mRNA] (PMID 19482888)
- NR1I3 protein affects the reaction [Phenobarbital results in decreased expression of FTCD mRNA] (PMID 19482888)
- NR1I3 protein affects the reaction [Phenobarbital results in decreased expression of FYN mRNA] (PMID 19482888)
- NR1I3 protein affects the reaction [Phenobarbital results in decreased expression of G0S2 mRNA] (PMID 19482888)
- NR1I3 protein affects the reaction [Phenobarbital results in decreased expression of G6PC1 mRNA] (PMID 19482888)
- [Diethylnitrosamine co-treated with Phenobarbital] results in decreased expression of GABRA3 mRNA (PMID 24535843)
- NR1I3 protein affects the reaction [Phenobarbital results in increased expression of GABRB3 mRNA] (PMID 19482888)
- NR1I3 protein affects the reaction [Phenobarbital results in increased expression of GADD45A mRNA] (PMID 19482888)
- NR1I3 protein promotes the reaction [Phenobarbital results in increased expression of GADD45A mRNA] (PMID 19482888)
- [Methionine co-treated with Choline co-treated with Folic Acid co-treated with Betaine co-treated with Vitamin B 12 co-treated with Zinc co-treated with Phenobarbital] results in increased expression of GADD45B mRNA (PMID 33549593)
- NR1I3 protein affects the reaction [Phenobarbital results in increased expression of GADD45B mRNA] (PMID 19482888)
- NR1I3 protein mutant form inhibits the reaction [Phenobarbital results in increased expression of GADD45B mRNA] (PMID 17557908)
- NR1I3 protein promotes the reaction [Phenobarbital results in increased expression of GADD45B mRNA] (PMID 19482888, 19850644)
- NR1I3 protein affects the reaction [Phenobarbital results in increased expression of GALNS mRNA] (PMID 19482888)
- NR1I3 protein affects the reaction [Phenobarbital results in increased expression of GALNT10 mRNA] (PMID 19482888)
- NR1I3 protein affects the reaction [Phenobarbital results in increased expression of GALNT18 mRNA] (PMID 19482888)
- NR1I3 protein affects the reaction [Phenobarbital results in increased expression of GARS1 mRNA] (PMID 19482888)
- [Diethylnitrosamine co-treated with Phenobarbital] results in increased expression of GAS1 mRNA (PMID 24535843)
- NR1I3 protein affects the reaction [Phenobarbital results in decreased expression of GAS1 mRNA] (PMID 19482888)
- NR1I3 protein affects the reaction [Phenobarbital results in decreased expression of GAS2 mRNA] (PMID 19482888)
- NR1I3 protein affects the reaction [Phenobarbital results in increased expression of GAS6 mRNA] (PMID 19482888)
- NR1I3 protein affects the reaction [Phenobarbital results in decreased expression of GATM mRNA] (PMID 19482888)
- NR1I3 protein affects the reaction [Phenobarbital results in increased expression of GBE1 mRNA] (PMID 19482888)
- [Diethylnitrosamine co-treated with Phenobarbital] results in increased expression of GCA mRNA (PMID 24535843)
- NR1I3 protein affects the reaction [Phenobarbital results in increased expression of GCA mRNA] (PMID 19482888)
- NR1I3 protein affects the reaction [Phenobarbital results in increased expression of GCOM1 mRNA] (PMID 19482888)
- [Diethylnitrosamine co-treated with Phenobarbital] results in decreased expression of GDF10 mRNA (PMID 24535843)
- NR1I3 protein affects the reaction [Phenobarbital results in increased expression of GDF15 mRNA] (PMID 19482888)
- NR1I3 protein promotes the reaction [Phenobarbital results in increased expression of GDF15 mRNA] (PMID 19850644)
- NR1I3 protein affects the reaction [Phenobarbital results in decreased expression of GIMAP6 mRNA] (PMID 19482888)
- [Diethylnitrosamine co-treated with Phenobarbital] results in increased expression of GIPC2 mRNA (PMID 24535843)
- NR1I3 protein affects the reaction [Phenobarbital results in increased expression of GIPC2 mRNA] (PMID 19482888)
- GJB1 affects the susceptibility to Phenobarbital (PMID 11016633)
- GJB1 protein results in increased susceptibility to Phenobarbital (PMID 18308698)
- GJB2 protein results in increased susceptibility to Phenobarbital (PMID 18308698)
- [Diethylnitrosamine co-treated with Phenobarbital] results in increased expression of GK mRNA (PMID 24535843)
- [Diethylnitrosamine co-treated with Phenobarbital] results in decreased expression of GLDC mRNA (PMID 24535843)
- [Diethylnitrosamine co-treated with Phenobarbital] results in decreased expression of GLS2 mRNA (PMID 24535843)
- NR1I3 protein affects the reaction [Phenobarbital results in increased expression of GLUL mRNA] (PMID 19482888)
- NR1I3 protein affects the reaction [Phenobarbital results in increased expression of GMNN mRNA] (PMID 19482888)
- [Methionine co-treated with Choline co-treated with Folic Acid co-treated with Betaine co-treated with Vitamin B 12 co-treated with Zinc co-treated with Phenobarbital] results in increased expression of GNA14 mRNA (PMID 33549593)
- NR1I3 protein affects the reaction [Phenobarbital results in increased expression of GNA14 mRNA] (PMID 19482888)
- NR1I3 protein affects the reaction [Phenobarbital results in decreased expression of GNAT1 mRNA] (PMID 19482888)
- [Diethylnitrosamine co-treated with Phenobarbital] results in increased expression of GOLM1 mRNA (PMID 24535843)
- NR1I3 protein affects the reaction [Phenobarbital results in increased expression of GOLM1 mRNA] (PMID 19482888)
- [Diethylnitrosamine co-treated with Phenobarbital] results in decreased expression of GOT1 mRNA (PMID 24535843)
- NR1I3 protein affects the reaction [Phenobarbital results in decreased expression of GOT1 mRNA] (PMID 19482888)
- NR1I3 protein affects the reaction [Phenobarbital results in increased expression of GPC1 mRNA] (PMID 19482888)
- [Diethylnitrosamine co-treated with Phenobarbital] results in increased expression of GPC3 mRNA (PMID 24535843)
- NR1I3 protein affects the reaction [Phenobarbital results in increased expression of GPCPD1 mRNA] (PMID 19482888)
- NR1I3 protein affects the reaction [Phenobarbital results in decreased expression of GPIHBP1 mRNA] (PMID 19482888)
- [Diethylnitrosamine co-treated with Phenobarbital] results in decreased expression of GPM6A mRNA (PMID 24535843)
- NR1I3 protein affects the reaction [Phenobarbital results in increased expression of GPX2 mRNA] (PMID 19482888)
- NR1I3 protein affects the reaction [Phenobarbital results in increased expression of GPX3 mRNA] (PMID 19482888)
- [Diethylnitrosamine co-treated with Phenobarbital] results in increased expression of GPX7 mRNA (PMID 24535843)
- NR1I3 protein affects the reaction [Phenobarbital results in increased expression of GPX7 mRNA] (PMID 19482888)
- NR1I3 protein affects the reaction [Phenobarbital results in increased expression of GRAMD1A mRNA] (PMID 19482888)
- [Diethylnitrosamine co-treated with Phenobarbital] results in increased expression of GRAMD1B mRNA (PMID 24535843)
- GRIA2 protein affects the susceptibility to Phenobarbital (PMID 10551584)
- NR1I3 protein affects the reaction [Phenobarbital results in increased expression of GRINA mRNA] (PMID 19482888)
- NR1I3 protein affects the reaction [Phenobarbital results in decreased expression of GRK5 mRNA] (PMID 19482888)
- [Diethylnitrosamine co-treated with Phenobarbital] results in decreased expression of GRM8 mRNA (PMID 24535843)
- NR1I3 protein affects the reaction [Phenobarbital results in increased expression of GRPEL2 mRNA] (PMID 19482888)
- NR1I3 protein affects the reaction [Phenobarbital results in decreased expression of GSN mRNA] (PMID 19482888)
- NR1I3 protein affects the reaction [Phenobarbital results in increased expression of GSTA2 mRNA] (PMID 19482888)
- NR1I3 protein affects the reaction [Phenobarbital results in increased expression of GSTA4 mRNA] (PMID 19482888)
- [Methionine co-treated with Choline co-treated with Folic Acid co-treated with Betaine co-treated with Vitamin B 12 co-treated with Zinc co-treated with Phenobarbital] results in increased expression of GSTA5 mRNA (PMID 33549593)
- [Diethylnitrosamine co-treated with Phenobarbital] results in increased expression of GSTM2 mRNA (PMID 24535843)
- NR1I3 protein affects the reaction [Phenobarbital results in increased expression of GSTM2 mRNA] (PMID 19482888)
- [Diethylnitrosamine co-treated with Phenobarbital] results in increased expression of GSTM3 mRNA (PMID 24535843)
- [Methionine co-treated with Choline co-treated with Folic Acid co-treated with Betaine co-treated with Vitamin B 12 co-treated with Zinc co-treated with Phenobarbital] results in increased expression of GSTM3 mRNA (PMID 33549593)
- NR1I3 protein affects the reaction [Phenobarbital results in increased expression of GSTM3 mRNA] (PMID 19482888)
- NR1I3 protein affects the reaction [Phenobarbital results in increased expression of GSTM4 mRNA] (PMID 19482888)
- NR1I3 protein affects the reaction [Phenobarbital results in increased expression of GSTM5 mRNA] (PMID 19482888)
- [Diethylnitrosamine co-treated with Phenobarbital] results in increased expression of GSTM6 mRNA (PMID 24535843)
- NR1I3 protein affects the reaction [Phenobarbital results in increased expression of GSTM6 mRNA] (PMID 19482888)
- NR1I3 protein affects the reaction [Phenobarbital results in increased expression of GSTT3 mRNA] (PMID 19482888)
- NR1I3 protein promotes the reaction [Phenobarbital results in increased expression of GSTT3 mRNA] (PMID 19850644)
- NR1I3 protein affects the reaction [Phenobarbital results in increased expression of GTPBP2 mRNA] (PMID 19482888)
- NR1I3 protein affects the reaction [Phenobarbital results in increased expression of GULO mRNA] (PMID 19482888)
- NR1I3 protein affects the reaction [Phenobarbital results in decreased expression of GYPC mRNA] (PMID 19482888)
- NR1I3 protein affects the reaction [Phenobarbital results in increased expression of H19 mRNA] (PMID 19482888)
- [Diethylnitrosamine co-treated with Phenobarbital] results in increased expression of H1F2 mRNA (PMID 24535843)
- NR1I3 protein affects the reaction [Phenobarbital results in increased expression of H1F2 mRNA] (PMID 19482888)
- NR1I3 protein affects the reaction [Phenobarbital results in increased expression of H3C15 mRNA] (PMID 19482888)
- NR1I3 protein affects the reaction [Phenobarbital results in increased expression of HACD2 mRNA] (PMID 19482888)
- NR1I3 protein affects the reaction [Phenobarbital results in increased expression of HACD4 mRNA] (PMID 19482888)
- [Diethylnitrosamine co-treated with Phenobarbital] results in decreased expression of HAL mRNA (PMID 24535843)
- NR1I3 protein affects the reaction [Phenobarbital results in decreased expression of HAL mRNA] (PMID 19482888)
- [Diethylnitrosamine co-treated with Phenobarbital] results in decreased expression of HAMP2 mRNA (PMID 24535843)
- NR1I3 protein affects the reaction [Phenobarbital results in decreased expression of HAMP2 mRNA] (PMID 19482888)
- [Diethylnitrosamine co-treated with Phenobarbital] results in decreased expression of HAND2 mRNA (PMID 24535843)
- NR1I3 protein affects the reaction [Phenobarbital results in decreased expression of HAO1 mRNA] (PMID 19482888)
- NR1I3 protein affects the reaction [Phenobarbital results in increased expression of HAO2 mRNA] (PMID 19482888)
- NR1I3 protein affects the reaction [Phenobarbital results in increased expression of HAUS8 mRNA] (PMID 19482888)
- NR1I3 protein affects the reaction [Phenobarbital results in increased expression of HELLS mRNA] (PMID 19482888)
- NR1I3 protein affects the reaction [Phenobarbital results in increased expression of HEXA mRNA] (PMID 19482888)
- [MYC gene co-treated with HGF gene] results in decreased susceptibility to Phenobarbital (PMID 8807143)
- NR1I3 protein affects the reaction [Phenobarbital results in decreased expression of HGFAC mRNA] (PMID 19482888)
- Phenobarbital inhibits the reaction [NR1I3 protein binds to HIF1A protein] (PMID 23528251)
- NR1I3 protein affects the reaction [Phenobarbital results in increased expression of HJURP mRNA] (PMID 19482888)
- NR1I3 protein affects the reaction [Phenobarbital results in increased expression of HMOX1 mRNA] (PMID 19482888)
- NR1I3 protein promotes the reaction [Phenobarbital results in decreased expression of HSD17B4 mRNA] (PMID 19850644)
- NR1I3 protein affects the reaction [Phenobarbital results in decreased expression of HSD17B6 mRNA] (PMID 19482888)
- NR1I3 protein affects the reaction [Phenobarbital results in decreased expression of HSD3B2 mRNA] (PMID 19482888)
- NR1I3 protein affects the reaction [Phenobarbital results in decreased expression of HSD3B5 mRNA] (PMID 19482888)
- [Diethylnitrosamine co-treated with Phenobarbital] results in increased expression of HSF2BP mRNA (PMID 24535843)
- NR1I3 protein affects the reaction [Phenobarbital results in increased expression of HSP90AB1 mRNA] (PMID 19482888)
- NR1I3 protein promotes the reaction [Phenobarbital results in increased expression of HSPA1B mRNA] (PMID 19850644)
- NR1I3 protein affects the reaction [Phenobarbital results in increased expression of HSPA4L mRNA] (PMID 19482888)
- NR1I3 protein affects the reaction [Phenobarbital results in increased expression of HSPH1 mRNA] (PMID 19482888)
- NR1I3 protein affects the reaction [Phenobarbital results in increased expression of HUNK mRNA] (PMID 19482888)
- NR1I3 protein affects the reaction [Phenobarbital results in increased expression of HYCC1 mRNA] (PMID 19482888)
- NR1I3 protein affects the reaction [Phenobarbital results in decreased expression of HYOU1 mRNA] (PMID 19482888)
- [Diethylnitrosamine co-treated with Phenobarbital] results in increased expression of ICA1 mRNA (PMID 24535843)
- NR1I3 protein affects the reaction [Phenobarbital results in increased expression of ICAM1 mRNA] (PMID 19482888)
- NR1I3 protein affects the reaction [Phenobarbital results in decreased expression of ID2 mRNA] (PMID 19482888)
- NR1I3 protein affects the reaction [Phenobarbital results in decreased expression of ID3 mRNA] (PMID 19482888)
- NR1I3 protein affects the reaction [Phenobarbital results in increased expression of IDH2 mRNA] (PMID 19482888)
- NR1I3 protein affects the reaction [Phenobarbital results in increased expression of IER3 mRNA] (PMID 19482888)
- NR1I3 protein affects the reaction [Phenobarbital results in increased expression of IFI27L2B mRNA] (PMID 19482888)
- NR1I3 protein affects the reaction [Phenobarbital results in increased expression of IFI44 mRNA] (PMID 19482888)
- NR1I3 protein affects the reaction [Phenobarbital results in increased expression of IFIT2 mRNA] (PMID 19482888)
- [Diethylnitrosamine co-treated with Phenobarbital] results in decreased expression of IFITM1 mRNA (PMID 24535843)
- NR1I3 protein affects the reaction [Phenobarbital results in decreased expression of IFITM1 mRNA] (PMID 19482888)
- NR1I3 protein affects the reaction [Phenobarbital results in increased expression of IFNGR1 mRNA] (PMID 19482888)
- NR1I3 protein affects the reaction [Phenobarbital results in increased expression of IFRD1 mRNA] (PMID 19482888)
- NR1I3 protein affects the reaction [Phenobarbital results in increased expression of IFT57 mRNA] (PMID 19482888)
- NR1I3 protein affects the reaction [Phenobarbital results in decreased expression of IGF1 mRNA] (PMID 19482888)
- [Diethylnitrosamine co-treated with Phenobarbital] results in increased expression of IGF2R mRNA (PMID 24535843)
- NR1I3 protein affects the reaction [Phenobarbital results in increased expression of IGF2R mRNA] (PMID 19482888)
- [Diethylnitrosamine co-treated with Phenobarbital] results in increased expression of IGFBP1 mRNA (PMID 24535843)
- NR1I3 protein affects the reaction [Phenobarbital results in increased expression of IGFBP1 mRNA] (PMID 19482888)
- NR1I3 protein affects the reaction [Phenobarbital results in decreased expression of IGFBP2 mRNA] (PMID 19482888)
- NR1I3 protein affects the reaction [Phenobarbital results in decreased expression of IGKC mRNA] (PMID 19482888)
- NR1I3 protein affects the reaction [Phenobarbital results in increased expression of IHH mRNA] (PMID 19482888)
- NR1I3 protein promotes the reaction [Phenobarbital results in increased expression of IHH mRNA] (PMID 19482888)
- NR1I3 protein affects the reaction [Phenobarbital results in decreased expression of IL13RA1 mRNA] (PMID 19482888)
- [Carbon Tetrachloride co-treated with Phenobarbital] results in increased expression of IL6 protein (PMID 16233854)
- ILK affects the susceptibility to Phenobarbital (PMID 19920070)
- NR1I3 protein affects the reaction [Phenobarbital results in increased expression of IMPACT mRNA] (PMID 19482888)
- NR1I3 protein affects the reaction [Phenobarbital results in increased expression of INF2 mRNA] (PMID 19482888)
- NR1I3 protein affects the reaction [Phenobarbital results in decreased expression of INHBE mRNA] (PMID 19482888)
- NR1I3 protein promotes the reaction [Phenobarbital results in increased expression of INSIG2 mRNA] (PMID 19850644)
- NR1I3 protein affects the reaction [Phenobarbital results in decreased expression of IRF6 mRNA] (PMID 19482888)
